Pathway figure: The non-mevalonate pathway; stages VI to VIII
Paper: Isoprenoid precursor biosynthesis offers potential targets for drug discovery against diseases caused by apicomplexan parasites. William N. Hunter. Curr Top Med Chem. ;11(16):2048-2059. PMC3466564, F9
